MNXR117627: RDH5 (gene name)

Reaction: NADH (MNXM10) + an 11-cis-retinal-[retinal-binding protein] (MNXM9675) = NAD(+) (MNXM8) + an 11-cis-retinol-[retinal-binding protein] (MNXM9676)
Not balanced or not checked.
EC numbers: 1.1.1.315 (11-cis-retinol dehydrogenase)

The same reaction in each source database:
- MetaCyc RXN-12551: an 11-cis-retinol-[retinal-binding protein] + NAD+ => an 11-cis-retinal-[retinal-binding protein] + NADH + H+
- ModelSEED rxn22993 (RDH5 (gene name); 11-cis-retinol dehydrogenase; 11-cis-retinol:NAD+ oxidoreductase; RXN-12551.c): NAD + 11C-Retinol-RALBPs = NADH + H+ + 11C-Retinal-RALBPs
